RHEA:32015: (-)-delta-cadinene synthase

Enzyme classification: EC 4.2.3.97, (-)-delta-cadinene synthase
Equation: (2E,6E)-farnesyl diphosphate = (-)-delta-cadinene + diphosphate
Participants:
- (2E,6E)-farnesyl diphosphate [2-trans,6-trans-farnesyl diphosphate(3−)]: CHEBI:175763; formula C15H25O7P2, charge -3; SMILES CC(C)=CCC/C(C)=C/CC/C(C)=C/COP(=O)([O-])OP(=O)([O-])[O-]
- (-)-delta-cadinene [(−)-δ-cadinene]: CHEBI:63703; formula C15H24, charge 0; SMILES CC1=C[C@H]2C(=C(C)CC[C@@H]2C(C)C)CC1
- diphosphate [diphosphate(3−)]: CHEBI:33019; formula HO7P2, charge -3; SMILES O=P([O-])([O-])OP(=O)([O-])O
Reaction SMILES (left to right): CC(C)=CCC/C(C)=C/CC/C(C)=C/COP(=O)([O-])OP(=O)([O-])[O-]>>[H][C@]12C=C(C)CC/C1=C(\C)CC[C@@H]2C(C)C.O=P([O-])([O-])OP(=O)([O-])O
Status: approved, chemically balanced.
Cross-references: MetaCyc RXN-12832; KEGG R09897
Specific form of: (2E,6E)-farnesyl diphosphate = delta-cadinene + diphosphate (RHEA:56556)

Enzymes curated in Swiss-Prot (1 proteins, 1 organisms):
- Streptomyces clavuligerus: SCreLAV_p0328, (-)-delta-cadinene synthase (B5GS26; experimental; PMID:21276937)

Literature: PMID:21276937
